RARS2 (Homo sapiens): relations recorded in Comparative Toxicogenomics Database

RARS2 is affected by Lactic Acid [PMID 30851411]; Resveratrol [PMID 23557933]; aflatoxin B1 [PMID 27153756]; aristolochic acid A [PMID 33212167]; benzo[a]pyrene diol epoxide I [PMID 20018196]; bisphenol A [PMID 25047013, 25181051]; dicrotophos [PMID 28302478]; glycidyl methacrylate [PMID 36641056]; lipopolysaccharide [PMID 31059760]; paracetamol [PMID 25704631, 31059760, 33387578]; sunitinib [PMID 31533062]; valproic acid [PMID 23179753, 25979313, 29154799]; vanadyl sulfate [PMID 16330358].